EC 3.6.4.11: nucleoplasmin ATPase (BRENDA)
Reaction: ATP + H2O = ADP + phosphate
Class: Hydrolases > Acting on acid anhydrides > Acting on acid anhydrides to facilitate cellular and subcellular movement
Synonyms: ATPase BRAHMA, BRAHMA, Brahma (SWI/SNF) chromatin remodeling complex, BRAHMA ATPase, brahma complex, Brahma-related gene 1, BRG-1, Brg1, BRG1/SMARCA4, BRM, BRM ATPase, CHD4, chromatin remodeling complex SWI/SNF, chromatin remodelling ATPase, D55 protein, dermatomyositis-specific autoantigen, dNAP-1, dNLP, EcMot1, ISWI, ISWI ATPase, Mi2beta, NAP-1, NO29, NO38, NPM3, nucleoplasmin, p400 ATPase, pre-60S remodelling factor, Rea1, Rea1 ATPase, remodelling ATPase, SLC, SMARCA2, SMARCA2/BRM, SMARCA4, SMARCA5 ATPase, SNF2-type ATPase, SPLAYED, SWI/SNF ATPase, SWI/SNF ATPase Brg1, SWI/SNF ATPase Brm, SWI/SNF ATPase subunit BRG1, SWI/SNF ATPase subunit BRM, SWI/SNF BRAHMA ATPase, SWI/SNF BRM ATPase, SWI/SNF chromatin remodeling complex, SWI/SNF chromatin remodeling enzyme ATPase, SWI/SNF chromatin-remodeling complex, SWI/SNF complex, SWI/SNF complex ATPase, SWI/SNF-nucleosome complex, SWI2/SNF2 chromatin remodeling ATPase, SWI2/SNF2 complex, yeast nucleosome assembly protein